IGHG3: pathway-derived functional interactions
Reactome functional interaction network. Organism: Homo sapiens.

- IGHG3 acts on [catalysis, same complex, shared input] VAV1, VAV2, VAV3.
- IGHG3 acts on [catalysis] C2, C4A, C4B, RAC1.
- IGHG3 acts on and is acted on by [activation, catalysis, same complex, shared input] C1QA, C1QB, C1QC.
- IGHG3 acts on and is acted on by [catalysis, same complex, shared input] CD247, CD3G, FCGR1A, FCGR2A, FCGR3A, IGHV, IGHV1-2, IGHV1-46, IGHV1-69, IGHV2-5, IGHV2-70, IGHV3-11, IGHV3-13, IGHV3-23, IGHV3-30, IGHV3-33, IGHV3-48, IGHV3-53, IGHV3-7, IGHV3-9, IGHV4-34, IGHV4-39, IGHV4-59, IGHV7-81, IGKC, IGKV1-12, IGKV1-16, IGKV1-17, IGKV1-33, IGKV1-39, IGKV1-5, IGKV1D-12, IGKV1D-16, IGKV2-29, IGKV2-30, IGKV2D-28, IGKV2D-30, IGKV2D-40, IGKV3-11, IGKV3-15, IGKV3-20, IGKV3D-20, IGKV4-1, IGKV5-2, IGLC1, IGLC2, IGLC3, IGLC6, IGLC7, IGLV, IGLV1-40, IGLV1-44, IGLV1-47, IGLV1-51, IGLV2-11, IGLV2-14, IGLV2-23, IGLV2-8, IGLV3-1, IGLV3-19, IGLV3-21, IGLV3-25, IGLV3-27, IGLV6-57, IGLV7-43, PLCG1, PLCG2, SYK, V1-11, V1-13, V1-16, V1-20, V1-3, V1-5, V1-7, V1-9, V2-11, V2-15, V2-17, V2-19, V2-8, V3-2, V3-3, V3-4, V4-1, V4-2, V4-6, V5-1, V5-4, V5-6.
- IGHG3 acts on and is acted on by [catalysis, shared input] IGHG1, IGHG2, IGHG4.
- IGHG3 is acted on by [activation] CRP.
- IGHG3 is acted on by [catalysis] FGR, FYN, HCK, LYN, SRC, YES1.
- IGHG3 is acted on by [expression control] CEBPB, ETS1, SPI1.
- IGHG3 is functionally linked, without direction, to [same complex, shared input] CRK, DOCK1, ELMO1, ELMO2, PIK3CA, PIK3CB, PIK3R1, PIK3R2, SERPING1.
- IGHG3 is functionally linked, without direction, to [same complex] C1R, C1S.
- IGHG3 is functionally linked, without direction, to [shared input] ACTR2, ACTR3, ARPC1A, ARPC1B, ARPC2, ARPC3, ARPC4, ARPC5, MYH2, MYO1C.